Reaction: very-long-chain-acyl-[acyl-carrier protein]:malonyl-[acyl-carrier protein] C-acyltransferase (decarboxylating)
KEGG reaction R13262

Equation:
Very-long-chain acyl-[acyl-carrier protein] + Malonyl-[acyl-carrier protein] <=> Very-long-chain 3-oxoacyl-[acyl-carrier protein] + CO2 + Acyl-carrier protein

Compounds:
CO2 (C00011, CO2)
Acyl-carrier protein (C00229, HSR)
Malonyl-[acyl-carrier protein] (C01209, C3H3O3SR)
Very-long-chain acyl-[acyl-carrier protein] (C22861, C5H8OSR2)
Very-long-chain 3-oxoacyl-[acyl-carrier protein] (C22862, C5H6O2SR2)

Substrate-product pairs:
Acyl-carrier protein / Very-long-chain acyl-[acyl-carrier protein] (RC00039)
Malonyl-[acyl-carrier protein] / Very-long-chain 3-oxoacyl-[acyl-carrier protein] (RC02888)

Pathways:
Mycolic acid biosynthesis (map00074)
Metabolic pathways (map01100)
Biosynthesis of secondary metabolites (map01110)

Modules:
Meromycolic acid biosynthesis, initiation and elongation FAS II (KasA) (M00885)
Meromycolic acid biosynthesis, initiation and elongation FAS II (KasA and KasB) (M00886)

Enzymes:
meromycolic acid 3-oxoacyl-(acyl carrier protein) synthase I (EC 2.3.1.293)

Orthologs:
meromycolic acid 3-oxoacyl-[acyl-carrier protein] synthase I (kasA, K11609)

Comment:
general reaction
